Caption: The schematic diagram of BCMA mediated signal conduction and immunotherapeutic strategies targeting BCMA in MM. BCMA is one of the most specific antigens in MM, which is closely related to transmembrane protein BAFF-R and TACI. BAFF binds to BCMA, BAFF-R and TACI, while APRIL binds to BCMA and TACI depending on CD138 (syndecan-1). BCMA delivers critical signal via APRIL, which regulates MEK/ERK, PI3K/AKT and NFκB pathway, to induce B-cell maturation and differentiation into plasma cells. BCMA is a natural substrate for γ-secretase that forms sBCMA, which may neutralize anti-BCMA immune drug. Immune therapeutic strategies targeting BCMA include BCMA-targeted vaccines, anti-BCMA antibodies (such as ADCs, RITs and BsAbs) and BCMA-targeted CAR cells including autologous or allogeneic BCMA CAR T cells, dual-antigen targeting CAR T-cell strategies and BCMA CAR on other cells. Representative therapies discussed in the review are listed. BCMA: B cell maturation antigen; APRIL: A proliferation-inducing ligand; BAFF: B-cell activating factor; BAFF-R: B-cell activating factor receptor; TACI: Transmembrane activator and calcium modulator and cyclophilin ligand interactor; sBCMA: Soluble BCMA; mAbs: Monoclonal antibodies; ADCs: Monoclonal antibodies bound to toxic drug; RITs: Recombinant immunotoxins; BsAbs: Bispecific antibodies; CAR: Chimeric antigen receptor; CTL: Cytotoxic T-cell
Paper: Immunotherapeutic strategies targeting B cell maturation antigen in multiple myeloma. Yi Fang, et al. Mil Med Res. 2021;8:9. PMC7839214, F1
Pathway figure: Schematic diagram of BCMA mediated signal conduction and immunotherapeutic strategies targeting BCMA in MM
